Reaction: Dolichyl phosphate D-mannose + G10595 <=> Dolichyl phosphate + G10596
KEGG reaction R06259

Equation:
Dolichyl phosphate D-mannose + G10595 <=> Dolichyl phosphate + G10596

Pathways:
* N-Glycan biosynthesis (map00510)
* Metabolic pathways (map01100)

Modules:
* N-glycan precursor biosynthesis (M00055)

Enzymes:
* dolichyl-P-Man:Man6GlcNAc2-PP-dolichol alpha-1,2-mannosyltransferase (EC 2.4.1.259)

Orthologs:
* alpha-1,2-mannosyltransferase (ALG9, K03846): human ALG9; budding yeast ALG9; Arabidopsis EBS3

Comment:
* ALG9

Cross-references:
* RHEA: 29534
